Possible Homo sapiens genes, matched automatically to the figure's text: MTOR, PVR, IL13, SELE, TSLP, ENG, IFNG, TIMP2, NGFR, FAS, CDH1, DKK1, AKT1, RPTOR, RICTOR, IGFBP1, IL6, STAR

Caption: Downstream mTOR effectors in PVR categorized by disease stage (left). A constructed disease model highlighting the molecular phenotype with associated cytokines and correlation to clinical phenotype of PVR (right). Potential therapeutics which have already been approved for use in other diseases are represented based on upregulated cytokines and pathways.
Paper: Personalized proteomics in proliferative vitreoretinopathy implicate hematopoietic cell recruitment and mTOR as a therapeutic target. C. Nathaniel Roybal, et al. Am J Ophthalmol. ;186:152-163. PMC5805631, F5
Pathway figure: Personalized proteomics in proliferative vitreoretinopathy implicate hematopoietic cell recruitment and mTOR as a therapeutic target
